Glycolysis in Photorhabdus luminescens (Xenorhabdus luminescens)

Class: Carbohydrate degradation

Sub-pathway: pyruvate from D-glyceraldehyde 3-phosphate
Step 2 of 5: Phosphoglycerate kinase, gene pgk, UniProt Q8GF87, EC 2.7.2.3
  (2R)-3-phosphoglycerate + ATP = (2R)-3-phospho-glyceroyl phosphate + ADP [RHEA:14801]
  Location: Cytoplasm
  Evidence for the pathway: by sequence model
